Pathway figure: Two mechanisms underlying circadian control of NFKB response
Paper: Core circadian protein CLOCK is a positive regulator of NF-κB–mediated transcription. Mary L. Spengler, et al. Proc Natl Acad Sci U S A. 2012 Sep 11;109(37):E2457-E2465. PMC3443185, Fig. P1
Candidate Homo sapiens genes, from OCR of the figure and alias matching: PER2, CRY2, CRY1, CLOCK, BMAL1

Caption: Two mechanisms underlying circadian control of NF-κB response. (A) CLOCK/BMAL1-regulated circadian oscillation in the expression of genes encoding components of the NF-κB pathway. (B) CLOCK-dependent up-regulation of the transcriptional activity of NF-κB. Daily oscillations in the abundance and functional state of free (not bound by BMAL1) CLOCK result in corresponding variations in the scale of NF-κB activation.
